4-deoxy-beta-D-gluc-4-enuronosyl-(1,3)-N-acetyl-D-galactosamine-6-sulfate 6-sulfohydrolase
KEGG reaction R03518

Equation
4-Deoxy-beta-D-gluc-4-enuronosyl-(1,3)-N-acetyl-D-galactosamine 6-sulfate + H2O <=> 4-Deoxy-beta-D-gluc-4-enuronosyl-(1,3)-N-acetyl-D-galactosamine + Sulfate

Compounds
H2O (C00001, H2O)
Sulfate (C00059, H2SO4)
4-Deoxy-beta-D-gluc-4-enuronosyl-(1,3)-N-acetyl-D-galactosamine (C01310, C14H21NO11)
4-Deoxy-beta-D-gluc-4-enuronosyl-(1,3)-N-acetyl-D-galactosamine 6-sulfate (C04865, C14H21NO14S)

Substrate-product pairs
4-Deoxy-beta-D-gluc-4-enuronosyl-(1,3)-N-acetyl-D-galactosamine / 4-Deoxy-beta-D-gluc-4-enuronosyl-(1,3)-N-acetyl-D-galactosamine 6-sulfate (RC00134)

Enzymes
chondro-6-sulfatase (EC 3.1.6.10)

Cross-references
RHEA: 10539
